CRNKL1: innate immunity interactions
Curated in InnateDB. Organism: Homo sapiens.

BMI1 interacts with CRNKL1 (physical association). coimmunoprecipitation, epithelial cell, prostate gland, PMID 24457600; affinity chromatography technology, PMID 24457600
SUZ12 interacts with CRNKL1 (physical association). anti bait coimmunoprecipitation, epithelial cell, prostate gland, PMID 24457600; affinity chromatography technology, PMID 24457600